MNXR131740: exo-alpha-sialidase

Reaction: N-acetyl-2,7-anhydro-alpha-neuraminate + beta-lactose = Sialyl-alpha-(2,6)-lactose + H2O
Not balanced or not checked.
Compounds:
- N-acetyl-2,7-anhydro-alpha-neuraminate (MNXM1104655; chebi:229228), C11H16NO8, charge -1, SMILES CC(=O)N[C@H]1[C@H]2O[C@@](C(=O)[O-])(C[C@@H]1O)O[C@@H]2[C@H](O)CO
- beta-lactose (MNXM734837; chebi:36218), C12H22O11, charge 0, SMILES OC[C@H]1O[C@@H](O[C@H]2[C@H](O)[C@@H](O)[C@H](O)O[C@@H]2CO)[C@H](O)[C@@H](O)[C@H]1O
- Sialyl-alpha-(2,6)-lactose (MNXM165155; sabiorkM:28346)
- H2O (WATER; mnx:WATER), H2O, charge 0, SMILES [H]O[H]
EC numbers: 3.2.1.18 (exo-alpha-sialidase)

The same reaction in each source database:
- SABIO-RK 13088: H2O + Sialyl-alpha-(2,6)-lactose = Lactose + 2,7-Anhydro-alpha-N-acetylneuraminic acid
